EC 1.4.1.20: phenylalanine dehydrogenase (BRENDA) (part 3 of 3)

Protein in Sporosarcina ureae: studied in [Asano 1985, Asano 1987a, Campagna 1987, Cooper 1989, Asano 1987d, Tarhan 2011]
Natural substrates and products in Sporosarcina ureae: L-phenylalanine + H2O + NAD+ <=> phenylpyruvate + NH3 + NADH + H+ [Tarhan 2011]
Substrates and products in Sporosarcina ureae: L-Phe + H2O + NAD+ <=> phenylpyruvate + NH3 + NADH [Asano 1985, Asano 1987a, Campagna 1987, Cooper 1989, Asano 1987d]; 2-oxohexanoate + NH3 + NADH -> 2-aminohexanoate + H2O + NAD+ [Asano 1987a]; 4-hydroxyphenylpyruvate + NH3 + NADH + H+ <=> L-tyrosine + NAD+ + H2O [Asano 1987a]; L-norleucine + H2O + NAD+ -> 2-oxohexanoic acid + NADH + NH3 [Asano 1987a]; L-phenylalanine methyl ester + H2O + NAD+ -> phenylpyruvic acid methyl ester + NH3 + NADH [Asano 1987a]
Cofactors in Sporosarcina ureae: NAD+ [Asano 1985, Asano 1987a, Campagna 1987, Cooper 1989, Asano 1987d, Tarhan 2011]; NADH [Asano 1985, Asano 1987a, Campagna 1987, Cooper 1989, Asano 1987d, Tarhan 2011]
Inhibitors (-) in Sporosarcina ureae: 5,5'-dithio-bis(2-nitrobenzoic acid) (0.17 mM, complete inhibition) [Asano 1987a]; AgNO3 (1 mM, complete inhibition) [Asano 1987a]; D-Leu (10 mM, 31% inhibition) [Asano 1987a]; D-Met (10 mM, 25% inhibition) [Asano 1987a]; D-norleucine (10 mM, 34% inhibition) [Asano 1987a]; D-Phe (10 mM, 77% inhibition) [Asano 1987a]; D-Trp (5 mM, 65% inhibition) [Asano 1987a]; HgCl2 (0.01 M, complete inhibition) [Asano 1987a]; L-Leu (10 mM, 39% inhibition) [Asano 1987a]; NEM (1 mM: 79% inhibition) [Asano 1987a]; PCMB (0.02 mM, complete inhibition) [Asano 1987a]
KM in Sporosarcina ureae: 0.072 mM for NADH [Asano 1987a]; 0.14 mM for NAD+ [Asano 1987a]; 0.16 mM for phenylpyruvate [Asano 1987a]; 0.17 mM for NAD+ [Asano 1987a]; 0.34 mM for 4-hydroxyphenylpyruvate [Asano 1987a]; 0.4 mM for phenylpyruvate [Asano 1987a]; 2.44 mM for 2-Oxohexanoate [Asano 1987a]; 85 mM for NH3 [Asano 1987a]; 0.038 mM for L-phenylalanine (pH 10.4, 30°C, immobilized enzyme) [Tarhan 2011]; 0.052 mM for L-phenylalanine (pH 10.4, 30°C, native enzyme) [Tarhan 2011]; 0.063 mM for L-phenylalanine (pH 10.4, 25°C, immobilized enzyme) [Tarhan 2011]; 0.076 mM for L-phenylalanine (pH 10.4, 30°C, immobilized enzyme) [Tarhan 2011]; 0.118 mM for L-phenylalanine (pH 10.4, 25°C, native enzyme) [Tarhan 2011]; 0.128 mM for NAD+ (pH 10.4, 25°C, immobilized enzyme) [Tarhan 2011]; 0.167 mM for L-phenylalanine (pH 10.4, 30°C, native enzyme) [Tarhan 2011]; 0.234 mM for NAD+ (pH 10.4, 25°C, native enzyme) [Tarhan 2011]
kcat in Sporosarcina ureae: 5.37 s-1 for L-phenylalanine (pH 10.4, 25°C, native enzyme) [Tarhan 2011]; 8.55 s-1 for L-phenylalanine (pH 10.4, 30°C, native enzyme) [Tarhan 2011]; 28.71 s-1 for L-phenylalanine (pH 10.4, 25°C, immobilized enzyme) [Tarhan 2011]; 49.56 s-1 for L-phenylalanine (pH 10.4, 30°C, immobilized enzyme) [Tarhan 2011]
Specific activity in Sporosarcina ureae: 87.9 µmol/min/mg [Asano 1985, Asano 1987a]; 9.1 µmol/min/mg (native enzyme, pH 10.4, 30°C) [Tarhan 2011]
Function in Sporosarcina ureae: malfunction (an inborn error of amino acid metabolism, in which the conversion of L-phenylalanine to L-tyrosine is impaired and can cause profound mental retardation if not detected and treated soon after birth, is phenylketonuria, a disease due to an autosomal recessive inheritance that codes for a type of phenylalanine hydroxylase with reduced enzymatic activity, resulting in high levels of L-Phe in inborn fluid and phenylpyruvate in urine) [Tarhan 2011]
Localisation in Sporosarcina ureae: intracellular [Campagna 1987]
Variants in Sporosarcina ureae: the enzyme is modified initially with 2-amino-4,6-dichloro-s-triazine, and immobilized by hexamethylenediamine and glutaraldehyde. The highest activity of immobilized PheDH is determined as 95.75 U/g support with 56% retained activity. The optimum pH value of immobilized L-PheDH was shifted from pH 10.4 to pH 11.0. pH and thermal stability of the immobilized L-PheDH are improved compared to the native enzyme [Tarhan 2011]
Subunits in Sporosarcina ureae: x * 39000, SDS-PAGE [Asano 1985]; x * 38000-39000, SDS-PAGE after treatment with 2-mercaptoethanol [Asano 1985]
Molecular weight in Sporosarcina ureae: 39000 Da (x * 39000, SDS-PAGE) [Asano 1985]; 290000 Da (gel filtration) [Asano 1985]; 305000 Da (equilibrium sedimentation) [Asano 1987a]; 310000 Da (gel filtration) [Asano 1987a]
pH optimum in Sporosarcina ureae: 9 (reductive amination of phenylpyruvate) [Asano 1987a]; 10.3 (reductive amination of phenylpyruvate) [Asano 1987a]; 10.5 (oxidative deamination of L-Phe) [Asano 1987a]; 11.3 (oxidative deamination of L-Phe) [Asano 1987a]; 10.4 (native enzyme) [Tarhan 2011]; 11 (immobilized enzyme) [Tarhan 2011]
Temperature optimum in Sporosarcina ureae: 40 °C [Asano 1987a]; 40 °C (native enzyme) [Tarhan 2011]; 45-55 °C (immobilized enzyme) [Tarhan 2011]
pH stability in Sporosarcina ureae: 9 (30°C, 1 h, stable) [Asano 1987a]; 7.5 (native enzyme, 15 min, 96% activity remaining at 30-45°C) [Tarhan 2011]; 9 (native enzyme, 10 min, 75% activity remaining at 40°C, no activity at 50°C) [Tarhan 2011]; 10.4 (native enzyme, 15 min, no activity remaining at 30-45°C) [Tarhan 2011]
Thermal stability in Sporosarcina ureae: 30 °C (pH 9.0, stable) [Asano 1987a]; 40 °C (pH 9.0, 10 min, 25% loss of activity) [Asano 1987a]; 50 °C (pH 9.0, 10 min, complete inactivation) [Asano 1987a]; 30-45 °C (native enzyme, 15 min, 96% activity remaining at pH 7.5, no activity remaining at pH 10.4) [Tarhan 2011]; 40 °C (native enzyme, 10 min, 75% activity remaining at pH 9.0) [Tarhan 2011]; 50 °C (native enzyme, 10 min, no activity remaining at pH 9.0) [Tarhan 2011]
Storage in Sporosarcina ureae: 4°C, 0.01 M potassium phosphate buffer, pH 7.0, 0.1 mM EDTA, 5 mM 2-mercaptoethanol, stable for at least 2 years in crystalline form [Asano 1987a]
Application in Sporosarcina ureae: analysis (enzymatic cycling assays for the determination of L-Phe and phenylpyruvate. Assay 1 couples glutamine transferase K with L-phenylalanine dehydrogenase. Assay 2 combines phenylanine dehydrogenase, L-amino acid oxidase, and catalase) [Cooper 1989]; analysis (high yield synthesis of L-amino acids in presence of formate dehydrogenase: L-Phe from phenylpyruvate, L-Tyr from 4-hydroxyphenylpyruvate, L-Trp from indole-3-pyruvate, L-Met from 2-oxo-4-methylthiobutanoate, L-Val from 2-oxoisopentanoate, L-Leu from 2-oxoisohexanoate) [Asano 1987d]; diagnostics (the immobilized enzyme is useful for establishing an analytical spectrophotometric determination method of L-Phe in the diagnostics of phenyketonuria, an inborn error of amino acid metabolism in which the conversion of L-phenylalanine to L-tyrosine is impaired and can cause profound mental retardation if not detected and treated soon after birth. Early quantitative measurement of the plasma L-Phe is essential for the diagnosis of phenylketonuria and the control of dietary therapy of the patients. The conversion efficiency of the reactor with immobillized enzyme is 100% in the range of 0.005-0.6 mM Phe at 9 mM NAD+ with a total flow rate of 0.1 mL/min. The reactor is used for the analyses of 30 samples each for 3 h per day. The half-life period of the reactor is 15 days, method evaluation, overview) [Tarhan 2011]
Names used in Sporosarcina ureae: L-PheDH [Tarhan 2011]; PheDH [Tarhan 2011]

Protein in Dietzia maris: K-18 [Misono 1989]
Reaction and mechanism in Dietzia maris: L-phenylalanine + H2O + NAD+ = phenylpyruvate + NH3 + NADH + H+ (the reductive amination proceeds through a sequential ordered ternary-binary mechanism) [Misono 1989]
Substrates and products in Dietzia maris: 4-hydroxyphenylpyruvate + NH3 + NADH + H+ <=> L-tyrosine + NAD+ + H2O [Misono 1989]; L-alpha-amino-beta-phenylbutyrate + H2O + NAD+ -> 2-oxo-3-phenylbutyrate + NADH + NH3 (7.0% of the activity with L-Phe) [Misono 1989]; L-ethionine + H2O + NAD+ -> 4-ethylthio-2-oxobutanoate + NH3 + NADH (13.0% of the activity with L-Phe) [Misono 1989]; L-norleucine + H2O + NAD+ -> 2-oxohexanoic acid + NADH + NH3 (15.6% of the activity with L-Phe) [Misono 1989]; L-Phe + H2O + NAD+ <=> phenylpyruvate + NH3 + NADH (the reductive amination proceeds through a sequential ordered ternary-binary mechanism) [Misono 1989]; L-phenylalanine + H2O + 3-acetylpyridine-NAD+ -> phenylpyruvate + NH3 + acetylpyridine-NADH (at 241% of the activity with NAD+) [Misono 1989]; L-phenylalanine + H2O + 3-pyridinealdehyde-NAD+ -> phenylpyruvate + NH3 + 3-pyridinealdehyde-NADH (at 9.2% of the activity with NAD+) [Misono 1989]; L-phenylalanine + H2O + deamino-NAD+ -> phenylpyruvate + NH3 + deamino-NADH (at 86% of the activity with NAD+) [Misono 1989]; L-phenylalanine + H2O + NADP+ -> phenylpyruvate + NH3 + NADPH (at 6.6% of the activity with NAD+) [Misono 1989]; L-phenylalanine + H2O + thionicotinamide-NAD+ -> phenylpyruvate + NH3 + thionicotinamide-NADH (at 101% of the activity with NAD+) [Misono 1989]; L-Trp + H2O + NAD+ -> indole-3-pyruvate + NH3 + NADH (7.5% of the activity with L-Phe) [Misono 1989]; m-fluoro-DL-phenylalanine + H2O + NAD+ -> 3-(3-fluorophenyl)-2-oxopropionate + NADH + NH3 (7.7% of the activity with L-Phe) [Misono 1989]; p-fluoro-DL-phenylalanine + H2O + NAD+ -> (4-fluorophenyl)-2-oxopropionate + NADH + NH3 (8.3% of the activity with L-Phe) [Misono 1989]
Cofactors in Dietzia maris: 3-acetylpyridine-NAD+ (241% of the activity with NAD+ in the reaction with L-Phe) [Misono 1989]; 3-pyridinealdehyde-NAD+ (9.2% of the activity with NAD+ in the reaction with L-Phe) [Misono 1989]; deamino-NAD+ (86% of the activity with NAD+ in the reaction with L-Phe) [Misono 1989]; NAD+ [Misono 1989]; NADH [Misono 1989]; thionicotinamide-NAD+ (101% of the activity with NAD+ in the reaction with L-Phe) [Misono 1989]
Inhibitors (-) in Dietzia maris: 3-Phenylpropionate (competitive with L-Phe) [Misono 1989]; 4-hydroxyphenylethylamine (competitive with L-Phe) [Misono 1989]; alpha-methyl-DL-phenylalanine [Misono 1989]; Cu2+ (slight) [Misono 1989]; D-ethionine [Misono 1989]; D-Phe (competitive with L-Phe) [Misono 1989]; D-Tyr (competitive with L-Phe) [Misono 1989]; HgCl2 (0.01 mM, complete inhibition) [Misono 1989]; L-Phe (product inhibition) [Misono 1989]; L-phenylglycine (competitive with L-Phe) [Misono 1989]; NAD+ (product inhibition) [Misono 1989]; PCMB (0.001 mM, complete inhibition) [Misono 1989]; phenylenediamine [Misono 1989]; Phenylethylamine (competitive with L-Phe) [Misono 1989]; trans-cinnamate (competitive with L-Phe) [Misono 1989]
Ki in Dietzia maris: 0.14 mM for D-Phe [Misono 1989]; 1.52 mM for Phenylethylamine [Misono 1989]; 1.58 mM for D-Tyr [Misono 1989]; 1.76 mM for D-ethionine [Misono 1989]; 2.6 mM for 3-Phenylpropionate [Misono 1989]; 4.36 mM for phenylenediamine [Misono 1989]; 8.32 mM for L-phenylglycine [Misono 1989]; 12.7 mM for trans-cinnamic acid [Misono 1989]; 13.7 mM for 4-hydroxyphenylethylamine [Misono 1989]; 20.8 mM for alpha-methyl-DL-phenylalanine [Misono 1989]
KM in Dietzia maris: 0.18 mM for deamino-NAD+ [Misono 1989]; 0.18 mM for thionicotinamide-NAD+ [Misono 1989]; 0.25 mM for NAD+ [Misono 1989]; 0.25 mM for 3-acetylpyridine-NAD+ [Misono 1989]; 0.5 mM for phenylpyruvate [Misono 1989]; 1.3 mM for 4-hydroxyphenylpyruvate [Misono 1989]
Specific activity in Dietzia maris: 65.2 µmol/min/mg [Misono 1989]
Subunits in Dietzia maris: dimer (2 * 36000, SDS-PAGE) [Misono 1989]
Molecular weight in Dietzia maris: 36000 Da (2 * 36000, SDS-PAGE) [Misono 1989]; 70000 Da (gel filtration) [Misono 1989]
pH optimum in Dietzia maris: 9.8 (reductive amination of phenylpyruvate) [Misono 1989]; 10.8 (oxidative deamination of L-Phe) [Misono 1989]
Stability in Dietzia maris: 20% glycerol, 0.25 M sodium malonate or 0.5 M sodium glutarate stabilize the enzyme during storage at 4°C [Misono 1989]; unstable in absence of glycerol and salt [Misono 1989]
Storage in Dietzia maris: 4°C, 0.25 M sodium malonate, stable for 1 month [Misono 1989]

Protein in Microbacterium sp.: studied in [Asano 1998]
Substrates and products in Microbacterium sp.: L-Leu + H2O + NAD+ -> 3-methyl-2-oxopentanoic acid + NH3 + NADH [Asano 1998]; L-Met + H2O + NAD+ -> 2-oxo-4-methylthiobutanoate + NH3 + NADH [Asano 1998]; L-norleucine + H2O + NAD+ -> 2-oxohexanoic acid + NADH + NH3 [Asano 1998]; L-norvaline + H2O + NAD+ -> 2-oxopentanoate + NH3 + NADH [Asano 1998]; L-Phe + H2O + NAD+ <=> phenylpyruvate + NH3 + NADH [Asano 1998]; L-Tyr + H2O + NAD+ -> 4-hydroxyphenylpyruvate + NH3 + NADH [Asano 1998]; L-Val + H2O + NAD+ -> 3-methyl-2-oxobutanoate + NH3 + NADH [Asano 1998]
Cofactors in Microbacterium sp.: NAD+ [Asano 1998]; NADH [Asano 1998]
Inhibitors (-) in Microbacterium sp.: HgCl2 (1.0 mM, 97% inhibition) [Asano 1998]; PCMB (1.0 mM, 98% loss of activity) [Asano 1998]
KM in Microbacterium sp.: 0.07 mM for NADH [Asano 1998]; 0.1 mM for L-Phe [Asano 1998]; 0.2 mM for NAD+ [Asano 1998]; 0.3 mM for phenylpyruvate [Asano 1998]; 1.54 mM for L-norleucine [Asano 1998]; 1.6 mM for L-Met [Asano 1998]; 85 mM for NH3 [Asano 1998]
Specific activity in Microbacterium sp.: 37.1 µmol/min/mg [Asano 1998]
Subunits in Microbacterium sp.: octamer (8 * 41000, SDS-PAGE) [Asano 1998]
Molecular weight in Microbacterium sp.: 41000 Da (8 * 41000, SDS-PAGE) [Asano 1998]; 330000 Da (gel filtration) [Asano 1998]
pH optimum in Microbacterium sp.: 12 (oxidative deamination and reductive amination) [Asano 1998]
Temperature optimum in Microbacterium sp.: 70 °C [Asano 1998]
pH stability in Microbacterium sp.: 8-12.5 (30°C, 30 min, stable) [Asano 1998]
Thermal stability in Microbacterium sp.: 55 °C (10 min, stable) [Asano 1998]; 60 °C (pH 7.0, 10 min, stable) [Asano 1998]; 65-70 °C (pH 7.0, 10 min, 50% loss of activity) [Asano 1998]

Protein in Nocardia sp.: 239 [De Boer 1989, Pasquo 1998]
Substrates and products in Nocardia sp.: 2-oxohexanoate + NH3 + NADH -> 2-aminohexanoate + H2O + NAD+ (240% of the activity with phenylpyruvate) [De Boer 1989]; 4-hydroxyphenylpyruvate + NH3 + NADH -> L-Tyr + NAD+ + H2O (28% of the activity with phenylpyruvate) [De Boer 1989]; indole-3-pyruvate + NH3 + NADH + H+ -> L-Trp + NAD+ + H2O (54% of the activity with phenylpyruvate) [De Boer 1989]; L-Leu + H2O + NAD+ -> 3-methyl-2-oxopentanoic acid + NH3 + NADH [De Boer 1989]; L-Phe + H2O + NAD+ <=> phenylpyruvate + NH3 + NADH [De Boer 1989, Pasquo 1998]
Cofactors in Nocardia sp.: no activity with NADP+ [De Boer 1989]; NAD+ [De Boer 1989, Pasquo 1998]; NADH [De Boer 1989, Pasquo 1998]
KM in Nocardia sp.: 0.06 mM for phenylpyruvate [De Boer 1989]; 0.23 mM for NAD+ [De Boer 1989]; 0.75 mM for L-Phe [De Boer 1989]; 96 mM for NH3 [De Boer 1989]
Subunits in Nocardia sp.: monomer (1 * 42000, SDS-PAGE) [De Boer 1989]
Molecular weight in Nocardia sp.: 42000 Da (gel filtration) [De Boer 1989]
pH optimum in Nocardia sp.: 10 [De Boer 1989]
pH range in Nocardia sp.: 9.3-10.2 (pH 9.3: about 40% of maximal activity, pH 10.2: about 35% of maximal activity) [De Boer 1989]
Temperature optimum in Nocardia sp.: 53 °C [De Boer 1989]
Temperature range in Nocardia sp.: 40-53 °C (40°C: about 65% of maximal activity, 53°C: optimum, no activity at 55°C) [De Boer 1989]
Thermal stability in Nocardia sp.: 53 °C (pH 6.0, 5 min, 50% loss of activity) [De Boer 1989]; 53 °C (phenylpyruvate destabilizes the activity, 1 M sorbitol or 1 M glycerol stabilize) [De Boer 1989]; 53 °C (pH 9.5-10, 2 h, 50% loss of activity) [De Boer 1989]
Crystal structure in Nocardia sp.: hanging-drop method of vapour diffusion using ammonium sulfate as the precipitant. Two crystal forms are obtained in the presence and absence of the enzyme substrates phenylpyruvate or Phe and its coenzyme NADH [Pasquo 1998]
Purification in Nocardia sp.: partial [De Boer 1989]

Protein in Fictibacillus nanhaiensis: A0A1B1PGG4 [Jiang 2016]
Natural substrates and products in Fictibacillus nanhaiensis: L-phenylalanine + H2O + NAD+ -> phenylpyruvate + NH3 + NADH + H+ [Jiang 2016]
Cofactors in Fictibacillus nanhaiensis: NAD+ [Jiang 2016]
Metals and ions in Fictibacillus nanhaiensis: salt ions have little effect on enzyme activity [Jiang 2016]
Activators (+) in Fictibacillus nanhaiensis: ethylene glycolmonomethyl ether (the catalytic efficiency in ethylene glycolmonomethyl ether is 1.15- and 1.35fold than that of in the aqueous phase) [Jiang 2016]; methanol (the catalytic efficiency in 30% (v/v) methanol is 1.15fold than that of in the aqueous phase) [Jiang 2016]
Inhibitors (-) in Fictibacillus nanhaiensis: acetonitrile (in the presence of acetonitrile at 10% (v/v), the enzyme retains about 60% of the original activity. However, the enzyme exhibits nearly no activity in the presence of acetonitrile at 30% (v/v)) [Jiang 2016]; Isopropanol (in the presence of isopropanol at 10% (v/v), the enzyme retains about 30% of the original activity. However, the enzyme exhibits nearly no activity in the presence of isopropanol at 30% (v/v)) [Jiang 2016]; the enzyme exhibits nearly no change on enzyme activity in the presence of glycol, ethanol and methanol at 10% (v/v) [Jiang 2016]
Subunits in Fictibacillus nanhaiensis: x 40710, His-tagged enzyme, calculated from amino acid sequence [Jiang 2016]
pH optimum in Fictibacillus nanhaiensis: 10 [Jiang 2016]
pH range in Fictibacillus nanhaiensis: 9-10.5 (the enzyme shows more than 50% of the maximal activity between pH 9.0 and 10.5) [Jiang 2016]
Temperature optimum in Fictibacillus nanhaiensis: 40 °C [Jiang 2016]
Temperature range in Fictibacillus nanhaiensis: 60 °C (at temperatures from 0 to 60°C, the enzyme retains over 70% of its maximal activity at 40°C) [Jiang 2016]
pH stability in Fictibacillus nanhaiensis: 6-10.5 (without any stabilizer, all samples except at pH 9.5, 10.0 and 6.0 maintain over 100% activity after being pre-treated in buffers ranging from pH 7.0-10.5 for 1 h at 30°C. The enzyme keeps more than 100% of its maximal activity after 1 h at 40°C (pH 7.0-9.0). Furthermore, it is stable under weak alkaline conditions (pH 7.0-9.0) after being pre-treated for 1 h at 50°C) [Jiang 2016]
Thermal stability in Fictibacillus nanhaiensis: 30-55 °C (after incubation at 30-55°C for 1 h under pH 10.0, the enzyme retains over 60% of its maximal activity while it retains about no activity at 55°C) [Jiang 2016]
Stability in Fictibacillus nanhaiensis: after pre-treatment with 1 M NaCl at 55°C for 1 h, the enzyme exhibits high activity and retains over 50% of its maximal activity during pH 7.0-8.5 [Jiang 2016]
Organic solvents in Fictibacillus nanhaiensis: Acetone (the enzyme shows high activity in the presence of acetone from 10% (v/v) to 30% (v/v), retaining 100% of the original activity) [Jiang 2016]; ethylene glycol monomethyl ether (the enzyme shows high activity in the presence of ethylene glycol monomethyl ether from 10% (v/v) to 30% (v/v), retaining 100% of the original activity) [Jiang 2016]
Cloning in Fictibacillus nanhaiensis: expressed in Escherichia coli BL21(DE3) cells [Jiang 2016]
Purification in Fictibacillus nanhaiensis: Ni-IDA column chromatography [Jiang 2016]
Names used in Fictibacillus nanhaiensis: PheDH [Jiang 2016]

Protein in Brevibacterium sp.: studied in [Hummel 1984, Hummel 1988]
Natural substrates and products in Brevibacterium sp.: L-Phe + H2O + NAD+ -> phenylpyruvate + NH3 + NADH (the enzyme is involved in the degradation of Phe) [Hummel 1984]
Substrates and products in Brevibacterium sp.: L-Phe + H2O + NAD+ <=> phenylpyruvate + NH3 + NADH [Hummel 1984]; indolepyruvate + NH3 + NADH -> ? [Hummel 1988]; L-Met + H2O + NAD+ -> 2-oxo-4-methylthiobutanoate + NH3 + NADH [Hummel 1988]; L-Phe + H2O + NAD+ <=> phenylpyruvate + NH3 + NADH (the equilibrium favors L-Phe formation) [Hummel 1988]; L-Tyr + H2O + NAD+ -> 4-hydroxyphenylpyruvate + NH3 + NADH [Hummel 1988]
Cofactors in Brevibacterium sp.: NAD+ [Hummel 1984, Hummel 1988]; NADH [Hummel 1984, Hummel 1988]
KM in Brevibacterium sp.: 0.047 mM for NADH [Hummel 1988]; 0.11 mM for phenylpyruvate [Hummel 1988]; 0.125 mM for NAD+ [Hummel 1988]; 0.24 mM for 4-hydroxyphenylpyruvate [Hummel 1988]; 0.4 mM for L-Phe [Hummel 1988]; 1.1 mM for L-Tyr [Hummel 1988]; 3.5 mM for L-Met [Hummel 1988]; 8 mM for indolylpyruvate [Hummel 1988]
pH optimum in Brevibacterium sp.: 8.5 (reductive amination of phenylpyruvate, crude extract) [Hummel 1984]; 10.5 (oxidative deamination of L-Phe) [Hummel 1984]; 10.5 (crude extract) [Hummel 1984]

Protein in Halalkalibacterium halodurans: pdh (Q9KG94) [Jiang 2018]
Substrates and products in Halalkalibacterium halodurans: L-phenylalanine + H2O + NAD+ -> phenylpyruvate + NH3 + NADH + H+ [Jiang 2018]; phenylpyruvate + NH3 + NADH + H+ -> L-phenylalanine + H2O + NAD+ [Jiang 2018]
Activators (+) in Halalkalibacterium halodurans: NaCl (2 h in 3 M NaCl at 60 °C, the residual activity is 1.8fold higher than that of the control without NaCl) [Jiang 2018]; NH4+ (enzyme tolerates high concentrations of ammonium chloride and its activity can also be enhanced by high concentration of ammonium salts) [Jiang 2018]
Specific activity in Halalkalibacterium halodurans: 3.6 µmol/min/mg (oxidative deamination, substrate phnylpyruvate, pH 10.4, 25°C) [Jiang 2018]; 26.6 µmol/min/mg (reductive amination, substrate phenylpyruvate, pH 10.4, 25°C) [Jiang 2018]
Subunits in Halalkalibacterium halodurans: x * 41800, calculated from sequence [Jiang 2018]
pH optimum in Halalkalibacterium halodurans: 7 [Jiang 2018]
pH range in Halalkalibacterium halodurans: 7-8.5 (more than 70% of maximum activity) [Jiang 2018]
Temperature optimum in Halalkalibacterium halodurans: 60 °C (reductive amination) [Jiang 2018]
Thermal stability in Halalkalibacterium halodurans: 37-60 °C (2 h incubation, pH 7.0, enzyme retaines approximately 80% of maximum activity) [Jiang 2018]; 70 °C (2 h, less than 30% residual activity) [Jiang 2018]

Protein in Sporosarcina sp.: studied in [Gubica 2015, da Silva 2020, da Silva 2021]
Natural substrates and products in Sporosarcina sp.: L-phenylalanine + H2O + NAD+ <=> phenylpyruvate + NH3 + NADH + H+ [Gubica 2015]
Cofactors in Sporosarcina sp.: NAD+ [Gubica 2015]
Activators (+) in Sporosarcina sp.: alpha-cyclodextrin [Gubica 2015]; beta-cyclodextrin [Gubica 2015]; gamma-cyclodextrin [Gubica 2015]
Source tissue in Sporosarcina sp.: commercial preparation [da Silva 2020, da Silva 2021]
Crystal structure in Sporosarcina sp.: phenylalanine dehydrogenase surface behaviour at the air/aqueous interface. The enzyme forms a fluid film, which is quite homogeneous throughout its entire compression, being stable for long periods of time. The immobilized films presents a homogeneous and regular deposition [da Silva 2020]
Application in Sporosarcina sp.: analysis (production of optical and electrochemical sensors for phenylalanine whose molecular architecture can be controlled with precision using mixed stearic acid/phenylalanine dehydrogenase Langmuir films and their immobilization onto solid supports as Langmuir-Blodgett films. PheDH from the aqueous subphase enters the surfactant matrix up to an exclusion surface pressure of 25.3 mN/m, leading to stable and highly condensed mixed Langmuir monolayers. The enzyme fluidizes the stearic acid monolayers, reducing their maximum dipoles when condensed to their maximum, and disorganizes the alkyl chains of the fatty acid) [da Silva 2021]
Names used in Sporosarcina sp.: PheDH [Gubica 2015, da Silva 2020, da Silva 2021]

Protein in Rhodococcus sp. M4: M4 [Hummel 1987, Campagna 1987, Wendel 1989]
Substrates and products in Rhodococcus sp. M4: 4-hydroxyphenylpyruvate + NH3 + NADH -> L-Tyr + NAD+ + H2O (5% of the activity with L-Phe) [Hummel 1987]; L-Met + H2O + NAD+ -> 2-oxo-4-methylthiobutanoate + NH3 + NADH (4% of the activity with L-Phe) [Hummel 1987]; L-Phe + H2O + NAD+ <=> phenylpyruvate + NH3 + NADH [Hummel 1987, Campagna 1987]; L-Trp + H2O + NAD+ -> indole-3-pyruvate + NH3 + NADH (2% of the activity with L-Phe) [Hummel 1987]; L-Tyr + H2O + NAD+ -> 4-hydroxyphenylpyruvate + NH3 + NADH [Hummel 1987, Wendel 1989]; 4-hydroxyphenylpyruvate + NH3 + NADH -> L-Tyr + NAD+ + H2O [Campagna 1987]; L-Phe + H2O + NAD+ <=> phenylpyruvate + NH3 + NADH (the equilibrium favors L-Phe formation) [Wendel 1989]

Protein in Nocardia sp. 239: 239 [De Boer 1989, Pasquo 1998]
Substrates and products in Nocardia sp. 239: 2-oxohexanoate + NH3 + NADH -> 2-aminohexanoate + H2O + NAD+ (240% of the activity with phenylpyruvate) [De Boer 1989]; 4-hydroxyphenylpyruvate + NH3 + NADH -> L-Tyr + NAD+ + H2O (28% of the activity with phenylpyruvate) [De Boer 1989]; indole-3-pyruvate + NH3 + NADH + H+ -> L-Trp + NAD+ + H2O (54% of the activity with phenylpyruvate) [De Boer 1989]; L-Leu + H2O + NAD+ -> 3-methyl-2-oxopentanoic acid + NH3 + NADH [De Boer 1989]; L-Phe + H2O + NAD+ <=> phenylpyruvate + NH3 + NADH [De Boer 1989, Pasquo 1998]

Protein in Dietzia maris K-18: K-18 [Misono 1989]
Substrates and products in Dietzia maris K-18: L-Phe + H2O + NAD+ <=> phenylpyruvate + NH3 + NADH (the reductive amination proceeds through a sequential ordered ternary-binary mechanism) [Misono 1989]; L-phenylalanine + H2O + 3-acetylpyridine-NAD+ -> phenylpyruvate + NH3 + acetylpyridine-NADH (at 241% of the activity with NAD+) [Misono 1989]; L-phenylalanine + H2O + deamino-NAD+ -> phenylpyruvate + NH3 + deamino-NADH (at 86% of the activity with NAD+) [Misono 1989]; L-phenylalanine + H2O + NADP+ -> phenylpyruvate + NH3 + NADPH (at 6.6% of the activity with NAD+) [Misono 1989]; L-phenylalanine + H2O + thionicotinamide-NAD+ -> phenylpyruvate + NH3 + thionicotinamide-NADH (at 101% of the activity with NAD+) [Misono 1989]

Protein in Microbacterium sp. DM 86-1: studied in [Asano 1998]
Substrates and products in Microbacterium sp. DM 86-1: L-norleucine + H2O + NAD+ -> 2-oxohexanoic acid + NADH + NH3 [Asano 1998]; L-norvaline + H2O + NAD+ -> 2-oxopentanoate + NH3 + NADH [Asano 1998]; L-Phe + H2O + NAD+ <=> phenylpyruvate + NH3 + NADH [Asano 1998]; L-Tyr + H2O + NAD+ -> 4-hydroxyphenylpyruvate + NH3 + NADH [Asano 1998]; L-Val + H2O + NAD+ -> 3-methyl-2-oxobutanoate + NH3 + NADH [Asano 1998]

Protein in Pediococcus acidilactici: studied in [Asano 1987b]
Substrates and products in Pediococcus acidilactici: L-Phe + H2O + NAD+ <=> phenylpyruvate + NH3 + NADH [Asano 1987b]
Cofactors in Pediococcus acidilactici: NAD+ [Asano 1987b]; NADH [Asano 1987b]
Application in Pediococcus acidilactici: synthesis (formation of L-Phe from phenylpyruvate) [Asano 1987b]

Protein in Rhodococcus sp. 4: studied in [Ahmad 2013]
Natural substrates and products in Rhodococcus sp. 4: L-phenylalanine + H2O + NAD+ <=> phenylpyruvate + NH3 + NADH + H+ [Ahmad 2013]
Substrates and products in Rhodococcus sp. 4: 2-oxo-4-phenylbutanoic acid + NH3 + NADH + H+ <=> (S)-2-amino-4-phenylbutyric acid + H2O + NAD+ [Ahmad 2013]

Protein in Halalkalibacterium halodurans DSM 18197: pdh (Q9KG94) [Jiang 2018]
Substrates and products in Halalkalibacterium halodurans DSM 18197: L-phenylalanine + H2O + NAD+ -> phenylpyruvate + NH3 + NADH + H+ [Jiang 2018]; phenylpyruvate + NH3 + NADH + H+ -> L-phenylalanine + H2O + NAD+ [Jiang 2018]

Protein in Lysinibacillus sphaericus SCRC-79a: SCRC-79a [Okazaki 1988]
Substrates and products in Lysinibacillus sphaericus SCRC-79a: L-Phe + H2O + NAD+ <=> phenylpyruvate + NH3 + NADH [Okazaki 1988]

Protein in Fictibacillus nanhaiensis DSF-15A2: A0A1B1PGG4 [Jiang 2016]
Natural substrates and products in Fictibacillus nanhaiensis DSF-15A2: L-phenylalanine + H2O + NAD+ -> phenylpyruvate + NH3 + NADH + H+ [Jiang 2016]

References:
[Okazaki 1988] Okazaki, N.; Hibino, Y.; Asano, Y.; Ohmori, M.; Numao, N.; Kondo, K. Cloning and nucleotide sequencing of phenylalanine dehydrogenase gene of Bacillus sphaericus (1988), Gene, 63, 337-341.
[Asano 1985] Asano, Y.; Nakazawa, A. Crystallization of phenylalanine dehydrogenase from Sporosarcina urea (1985), Agric. Biol. Chem., 49, 3631-3632.
[Asano 1987a] Asano, Y.; Nakazawa, A.; Endo, K. Novel phenylalanine dehydrogenases from Sporosarcina ureae and Bacillus sphaericus. Purification and characterization (1987), J. Biol. Chem., 262, 10346-10354.
[De Boer 1989] De Boer, L.; Van Rijssel, M.; Euverink, G.J.; Dijkhuizen, L. Purification, characterization and regulation of a monomeric L-phenylalanine dehydrogenase from the facultative methylotroph Nocardia sp. 239 (1989), Arch. Microbiol., 153, 12-18.
[Misono 1989] Misono, H.; Yonezawa, J.; Nagata, S.; Nagasaki, S. Purification and characterization of a dimeric phenylalanine dehydrogenase from Rhodococcus maris K-18 (1989), J. Bacteriol., 171, 30-36.
[Asano 1987b] Asano, Y.; Endo, K.; Nakazawa, A.; Hibino, Y.; Okazaki, N.; Ohmori, M.; Numao, N.; Kondo, K. Bacillus phenylalanine dehydrogenase produced in Escherichia coli - Its purification and application to L-phenylalanine synthesis (1987), Agric. Biol. Chem., 51, 2621-2623.
[Hummel 1984] Hummel, W.; Weiss, N.; Kula, M.R. Isolation and characterization of a bacterium possessing L-phenylalanine dehydrogenase activity (1984), Arch. Microbiol., 137, 47-52.
[Hummel 1987] Hummel, W.; Schuette, H.; Schmidt, E.; Wandrey, C.; Kula, M.R. Isolation of L-phenylalanine dehydrogenase from Rhodococcus sp. M4 and its application for the production of L-phenylalanine (1987), Appl. Microbiol. Biotechnol., 26, 409-416.
[Hummel 1988] Hummel, W.; Schuette, H.; Kula, M.R. Enzymatic determination of L-phenylalanine and phenylpyruvate with L-phenylalanine dehydrogenase (1988), Anal. Biochem., 170, 397-401.
[Campagna 1987] Campagna, R.; Bueckmann, A.F. Comparison of the production of intracellular L-phenylalanine dehydrogenase by Rhodococcus species M4 and Sporosarcina urea at 50 liter scale (1987), Appl. Microbiol. Biotechnol., 26, 417-421.
[Wendel 1989] Wendel, U.; Hummel, W.; Langenbeck, U. Monitoring of phenylketonuria: a colorimetric method for the determination of plasma phenylalanine using L-phenylalanine dehydrogenase (1989), Anal. Biochem., 180, 91-94.
[Cooper 1989] Cooper, A.J.L.; Leung, L.K.H.; Asano, Y. Enzymatic cycling assay for phenylpyruvate (1989), Anal. Biochem., 183, 210-214.
[Asano 1987d] Asano, Y.; Nakazawa, A. High yield synthesis of L-amino acids by phenylalanine dehydrogenase from Sporosarcina urea (1987), Agric. Biol. Chem., 51, 2035-2036.
[Asano 1998] Asano, Y.; Tanetani, M. Thermostable phenylalanine dehydrogenase from a mesophilic Microbacterium sp. strain DM 86-1 (1998), Arch. Microbiol., 169, 220-224.
[Pasquo 1998] Pasquo, A.; Britton, K.L.; Baker, P.J.; Brearley, G.; Hinton, R.J.; Moir, A.J.G.; Stillman, T.J.; Rice, D.W. Crystallization of NAD+-dependent phenylalanine dehydrogenase from Nocardia sp239 (1998), Acta Crystallogr. Sect. D, 54, 269-272.
[Tarhan 2011] Tarhan, L.; Ayar-Kayali, H. Immobilization of phenylalanine dehydrogenase and its application in flow-injection analysis system for determination of plasma phenylalanine (2011), Appl. Biochem. Biotechnol., 163, 258-267.
[Ahmad 2013] Ahmad, A.; Low, E.; Shukor, S. Immobilization of phenylalanine dehydrogenase onto Eupergit CM for the synthesis of (S)-2-amino-4-phenylbutyric acid (2013), J. Mol. Catal. B, 88, 26-31.
[Gubica 2015] Gubica, T.; Palka, K.; Szeleszczuk, A.; Kanska, M. Enhanced enzymatic activity of phenylalanine dehydrogenase caused by cyclodextrins (2015), J. Mol. Catal. B, 118, 89-94 .
[Jiang 2016] Jiang, W.; Sun, D.; Ren, H.; Xu, C.; Wang, Y.; Zhang, Y.; Wang, S.; Fang, B. Isolation, purification and characterization of a salt-active and organic-solvent-thermostable phenylalanine dehydrogenase from Bacillus nanhaiensis DSF-15A2 (2016), J. Mol. Catal. B, 133, 12-19 .
[Jiang 2018] Jiang, W.; Wang, Y.L.; Fang, B.S. Resolution mechanism and characterization of an ammonium chloride-tolerant, high-thermostable, and salt-tolerant phenylalanine dehydrogenase from Bacillus halodurans (2018), Appl. Biochem. Biotechnol., 186, 789-804 .
[da Silva 2020] da Silva, R.L.C.G.; Sharma, S.K.; Paudyal, S.; Mintz, K.J.; Caseli, L.; Leblanc, R.M. Surface chemistry and spectroscopic studies of the native phenylalanine dehydrogenase Langmuir monolayer at the air/aqueous NaCl interface (2020), J. Colloid Interface Sci., 560, 458-466 .
[da Silva 2021] da Silva, R.L.C.G.; Sharma, S.K.; Paudyal, S.; Mintz, K.J.; Leblanc, R.M.; Caseli, L. Surface chemistry studies on the formation of mixed stearic acid/phenylalanine dehydrogenase Langmuir and Langmuir-Blodgett films (2021), Langmuir, 37, 7771-7779 .